MNXR178803: TRANS-RXNAVI-26433.ce.brachyexp.L-RIBULOSE_L-RIBULOSE

Reaction: beta-L-ribulofuranose (MNXM1371693) [side 1] = beta-L-ribulofuranose (MNXM1371693) [side 2]
Mass and charge balanced. Transport between compartments.
Compounds:
- beta-L-ribulofuranose (MNXM1371693; metacycM:CPD-24959), C5H10O5, charge 0, SMILES OC[C@]1(O)OC[C@H](O)[C@@H]1O

The same reaction in each source database:
- ModelSEED rxn29476 (TRANS-RXNAVI-26433.ce.brachyexp.L-RIBULOSE_L-RIBULOSE): L-Ribulose [outside] = L-Ribulose [inside]
